GMP biosynthesis in Actinobacillus pleuropneumoniae serotype 3 (strain JL03)

Class: Purine metabolism

Sub-pathway: GMP from XMP (L-Gln route)
Step 1 of 1: GMP synthase [glutamine-hydrolyzing], gene guaA (APJL_0585), UniProt B0BUF0, EC 6.3.5.2
  XMP + L-glutamine + ATP + H2O = GMP + L-glutamate + AMP + diphosphate + 2 H(+) [RHEA:11680]
  Function: Catalyzes the synthesis of GMP from XMP.
  Evidence for the pathway: by sequence model
